# 3-dehydro-L-gulonate carboxy-lyase
KEGG reaction R01905

Equation:
3-Dehydro-L-gulonate <=> L-Xylulose + CO2

Compounds:
- CO2 (C00011, CO2)
- L-Xylulose (C00312, C5H10O5)
- 3-Dehydro-L-gulonate (C00618, C6H10O7)

Substrate-product pairs:
- L-Xylulose / 3-Dehydro-L-gulonate (RC00619)

Pathways:
- Pentose and glucuronate interconversions (map00040)
- Metabolic pathways (map01100)

Modules:
- Glucuronate pathway (uronate pathway) (M00014)

Enzymes:
- dehydro-L-gulonate decarboxylase (EC 4.1.1.34)

Orthologs:
- dehydro-L-gulonate decarboxylase (C11ORF54, BKGD, K28954): human BKGD

Cross-references:
- RHEA: 11087
